NUP205 (nucleoporin 205kDa)
Signalling relations curated in SPIKE. Organism: Homo sapiens.

- Member of: Nuclear Pore Complex (NPC) (complex)
- Interacts with: ILK (Y2H) [PMID 17145710]; MAGED1 (Y2H) [PMID 17145710, 17353931]; MYC (IP) [PMID 17353931]; NUP93 (IP) [PMID 17235358]; PHB2 (Y2H) [PMID 17145710, 17353931]; PHLDA3 (Y2H) [PMID 17145710, 17353931]; TTBK1 (IP) [PMID 17353931]; SIL1 (IP) [PMID 17353931]